5(6)-carboxy-2',7'-dichlorofluorescein
organism not stated, Comparative Toxicogenomics Database, MeSH C053897

Interactions in context:
- ABCC2 protein results in increased transport of 5(6)-carboxy-2',7'-dichlorofluorescein (PMID 19326901)
